Organism: Mus musculus

Ligands in cell-cell communication lists:
1. Agrp (Agouti-related protein): listed by OmniPath ligrecextra; inhibition

Receptor: Pomc
Protein name: Pro-opiomelanocortin